2-nitrobenzaldehyde
Homo sapiens, Comparative Toxicogenomics Database, MeSH C043850

Interactions in context:
- AKR7A2 protein results in increased reduction of 2-nitrobenzaldehyde (PMID 10510318)
